TPP regulon
Glaciecola sp. HTCC2999, RegPrecise 3

Regulator family: RF00059
Regulog: TPP - Alteromonadales
Regulator type: RNA regulatory element
Size: 1 genes in 1 operons
Method: comparative genomics reconstruction; positions are relative to the first gene's start codon

Regulated operons:
Operon omp_thi
  Element: CAGCGTCCAAGGGGT... at -154 (score 61)
  omp_thi (GHTCC_010100011239): predicted thiamin-specific outer membrane transporter, TonB-dependent
